Koduru2022 - Lactobacillus casei BL23 (BioModels MODEL2210190002): Valine, leucine and isoleucine biosynthesis
Organism: Lacticaseibacillus casei BL23
4 reactions and 2 genes.

1. isoleucine transaminase (ILETA), EC 2.6.1.42
   2-Oxoglutarate + L-Isoleucine <-> (S)-3-Methyl-2-oxopentanoate + L-Glutamate  (cytoplasm)
   Genes: COBRAProtein330 [LCABL_RS10760]

2. leucine transaminase (LEUTA), EC 2.6.1.6
   2-Oxoglutarate + L-Leucine <-> 4-Methyl-2-oxopentanoate + L-Glutamate  (cytoplasm)
   Genes: COBRAProtein330 [LCABL_RS10760]

3. L-2-hydroxyisocaproate dehydrogenase (2HXICDH), EC 1.1.1.1
   4-Methyl-2-oxopentanoate + H+ + NADH <-> L-2-hydroxyisocaproate + NAD+  (cytoplasm)
   Genes: COBRAProtein27 [LCABL_RS13545]

4. valine transaminase (VALTA), EC 2.6.1.42
   2-Oxoglutarate + L-Valine <-> 3-Methyl-2-oxobutanoate + L-Glutamate  (cytoplasm)
   Genes: COBRAProtein330 [LCABL_RS10760]